MNS1
Organism: Homo sapiens
Identifier: Q8NEH6
Protein name: Meiosis-specific nuclear structural protein 1

Regulation collected from pathway and interaction resources:
1. Binding partners, no direction known: EWSR1 [HPRD, SPIKE; PMID 16189514, 17145710]

Intercellular roles and location: intracellular